# SMO
Type: protein
Organism: Homo sapiens
Identifier: Q99835
Protein name: Protein smoothened

Curated causal relations that act on it:
- SHH (Sonic hedgehog protein) up-regulates the activity of SMO (indirect).
  Evidence (PMID 16885213; Mus musculus): Binding of Hh to Ptch relieves the repression of Smo, allowing Smo to signal.
- Fluocinonide (chemical) up-regulates the activity of SMO by chemical activation.
  Evidence (PMID 20439738; Mus musculus): We identified four FDA-approved drugs, halcinonide, fluticasone, clobetasol, and fluocinonide, as Smo agonists that activate Hedgehog signaling.
- Halcinonide (chemical) up-regulates the activity of SMO by chemical activation.
  Evidence (PMID 20439738; Mus musculus): We identified four FDA-approved drugs, halcinonide, fluticasone, clobetasol, and fluocinonide, as Smo agonists that activate Hedgehog signaling.
- clobetasol (chemical) up-regulates the activity of SMO by chemical activation.
  Evidence (PMID 26658258; Homo sapiens; Non-canonical SMO pathway): Two of the top ranking compounds, Halcinonide and Clobetasol, act as Smoothened (Smo) agonists to up-regulate myelin gene expression in the Oli-neuM cell line.
  Evidence (PMID 20439738; Mus musculus): We identified four FDA-approved drugs, halcinonide, fluticasone, clobetasol, and fluocinonide, as Smo agonists that activate Hedgehog signaling.
- fluticasone (chemical) up-regulates the activity of SMO by chemical activation.
  Evidence (PMID 20439738; Mus musculus): We identified four FDA-approved drugs, halcinonide, fluticasone, clobetasol, and fluocinonide, as Smo agonists that activate Hedgehog signaling.
- purmorphamine (chemical) up-regulates SMO by chemical activation.
  Evidence (PMID 17419683; Homo sapiens): The activity of smo toward gi was stimulated severalfold with the synthetic agonist purmorphamine and inhibited almost completely by cyclopamine and other antagonists of shh.
- CSNK1A1 (Casein kinase I isoform alpha) up-regulates SMO by phosphorylation.
  Evidence (PMID 21695114; Homo sapiens): We demonstrate that mammalian Smo (mSmo) is activated through multi-site phosphorylation of its carboxyl-terminal tail by CK1α and GRK2. Phosphorylation of mSmo induces its active conformation and simultaneously promotes its ciliary accumulation.
- GRK2 (G protein-coupled receptor kinase 2) up-regulates SMO by phosphorylation.
  Evidence (PMID 15618519; Homo sapiens): We find that two molecules interact with mammalian smo in an activation-dependent manner: g protein-coupled receptor kinase 2 (grk2) leads to phosphorylation of smo, and beta-arrestin 2 fused to green fluorescent protein interacts with smo. Ck1a, grk2, and another still-unidentified protein kinase phosphorylate the c-tail of mammalian smo in the presence of hh proteins
  Evidence (PMID 23074268; Homo sapiens): We find that two molecules interact with mammalian smo in an activation-dependent manner: g protein-coupled receptor kinase 2 (grk2) leads to phosphorylation of smo, and beta-arrestin 2 fused to green fluorescent protein interacts with smo. Ck1a, grk2, and another still-unidentified protein kinase phosphorylate the c-tail of mammalian smo in the presence of hh proteins
  Evidence (PMID 21695114; Homo sapiens): We find that two molecules interact with mammalian smo in an activation-dependent manner: g protein-coupled receptor kinase 2 (grk2) leads to phosphorylation of smo, and beta-arrestin 2 fused to green fluorescent protein interacts with smo. Ck1a, grk2, and another still-unidentified protein kinase phosphorylate the c-tail of mammalian smo in the presence of hh proteins
- CP (Ceruloplasmin) down-regulates SMO by binding.
  Evidence (PMID 16885213; Homo sapiens): Genetic and biochemical studies imply that smo can adopt an active conformation but that it is normally repressed by patched (ptch), a 12-transmembrane protein considered the receptor for hh
- PTCH1 (Protein patched homolog 1) down-regulates the activity of SMO by binding.
  Evidence (PMID 12192414; Homo sapiens, medulloblastoma cell, basal cell carcinoma cell): We show that free Ptc (unbound by Hh) acts sub-stoichiometrically to suppress Smo activity and thus is critical in specifying the level of pathway activity.
  Evidence (PMID 14556242; Homo sapiens): In the responding cell, active Hedgehog binds to its receptor Patched, a 12-pass transmembrane protein, which frees Smoothened, an adjacent 7-pass transmembrane protein, for downstream signaling.Thus, a balance is created by the antagonism of Hedgehog and Patched, whose relative concentrations alternate with respect to each other.
- SGK1 (Serine/threonine-protein kinase Sgk1) down-regulates SMO by binding.
  Evidence (PMID 25790864; Homo sapiens): SGK1 is known to inhibit another intrinsic pathway, the Hedgehog pathway, through downregulation of SMO and the GLI transcription factor family
- Cyclopamine (chemical) down-regulates SMO by chemical inhibition.
  Evidence (PMID 12414725; Chlorocebus aethiops, COS-7 cell): The steroidal alkaloid cyclopamine has both teratogenic and antitumor activities arising from its ability to specifically block cellular responses to vertebrate Hedgehog signaling. We show here, using photoaffinity and fluorescent derivatives, that this inhibitory effect is mediated by direct binding of cyclopamine to the heptahelical bundle of Smoothened (Smo)
  Evidence (Other; Homo sapiens; Selleck)
  Evidence (PMID 12202832; Homo sapiens, medulloblastoma cell): We investigate the therapeutic efficacy of the Hh pathway antagonist cyclopamine in preclinical models of medulloblastoma, the most common malignant brain tumor in children. Cyclopamine treatment of murine medulloblastoma cells blocked proliferation in vitro and induced changes in gene expression consistent with initiation of neuronal differentiation and loss of neuronal stem cell-like character.
- Jervine (chemical) down-regulates SMO by chemical inhibition.
  Evidence (PMID 16112412; Homo sapiens, breast cancer cell, breast): Here, we demonstrate that cyclopamine and jervine, two structurally related inhibitors of smo, force ciliary translocation of smo.
  Evidence (PMID 21679342; Homo sapiens, glioblastoma cell): Cyclopamine (c27h41no2) and jervine (c27h39no3) were discovered and in particular, a series of studies with the hh pathway inhibitor, cyclopamine, has brought about this expectation. cyclopamine suppresses the hh signaling pathway through direct interaction with smo.
- LY2940680 (chemical) down-regulates SMO by chemical inhibition.
  Evidence (Other; Homo sapiens; Selleck)
- PF-5274857 (chemical) down-regulates SMO by chemical inhibition.
  Evidence (Other; Homo sapiens; Selleck)
- sonidegib (chemical) down-regulates SMO by chemical inhibition.
  Evidence (Other; Homo sapiens; Selleck)
  Evidence (PMID 21679342; Homo sapiens, glioblastoma cell): Cyclopamine with improved solubility (ipi-926), smo inhibitors that considerably differ in structure from cyclopamine (gdc-0499, lde225, bms-833923, xl-139, pf-0449913), inhibitors of the transformation of inactive smo into active smo (sant 74-75), and inhibitors of the transport of cytoplasmic inactive smo to cilia (sant 1-4) have been developed to date.
  Evidence (PMID 21041712; Homo sapiens, leukemia cell): Cyclopamine with improved solubility (ipi-926), smo inhibitors that considerably differ in structure from cyclopamine (gdc-0499, lde225, bms-833923, xl-139, pf-0449913), inhibitors of the transformation of inactive smo into active smo (sant 74-75), and inhibitors of the transport of cytoplasmic inactive smo to cilia (sant 1-4) have been developed to date.
- vismodegib (chemical) down-regulates SMO by chemical inhibition.
  Evidence (PMID 21041712; Homo sapiens, leukemia cell): Cyclopamine with improved solubility (ipi-926), smo inhibitors that considerably differ in structure from cyclopamine (gdc-0499, lde225, bms-833923, xl-139, pf-0449913), inhibitors of the transformation of inactive smo into active smo (sant 74-75), and inhibitors of the transport of cytoplasmic inactive smo to cilia (sant 1-4) have been developed to date.
  Evidence (PMID 21679342; Homo sapiens): Cyclopamine with improved solubility (ipi-926), smo inhibitors that considerably differ in structure from cyclopamine (gdc-0499, lde225, bms-833923, xl-139, pf-0449913), inhibitors of the transformation of inactive smo into active smo (sant 74-75), and inhibitors of the transport of cytoplasmic inactive smo to cilia (sant 1-4) have been developed to date.
- hsa-miR-326 (microRNA) represses the expression of SMO by post transcriptional regulation.
  Evidence (PMID 25173582; Homo sapiens, U-251MG cell): The upregulation of miR-326 not only inhibited the activity of the Hh pathway but also reduced the expression of additional Hh signaling components, including GLI1, N-myc, and CyclinD1.
  Evidence (PMID 25173582; Homo sapiens, U-251MG cell): These data indicated that miR-326 directly modulated SMO expression by binding to the 3′UTR.
- hsa-miR-338-3p (microRNA) represses the expression of SMO by post transcriptional regulation.
  Evidence (PMID 29069716; Homo sapiens, MHCC97-H cell): MiR-338-3p suppresses the invasiveness and metastasis of HCC cells by directly targeting the Smoothened (SMO) protein
  Evidence (PMID 23599646; Homo sapiens, SW-620 cell): MiR-338-3p, acts as a local regulator of SMO by binding to the 3'-UTR of its mRNA, thereby modulating CRC development.
- NME1 (Nucleoside diphosphate kinase A) represses the expression of SMO by transcriptional regulation (indirect).
  Evidence (PMID 17671192; Homo sapiens, MDA-MB-435 cell): To elucidate the molecular mechanism of Nm23-H1 motility suppression, expression microarray analysis of an MDA-MB-435 cancer cell line overexpressing wild-type Nm23-H1 was done and cross-compared with expression profiles from lines expressing the P96S and S120G mutants. Nine genes, MET, PTN, SMO, FZD1, L1CAM, MMP2, NETO2, CTGF, and EDG2, were down-regulated by wild-type but not by mutant Nm23-H1 expression.
- HERC4 (Probable E3 ubiquitin-protein ligase HERC4) destabilizes SMO by ubiquitination.
  Evidence (PMID 30925584; Homo sapiens): Our data showed that Herc4 mediated Smo degradation by proteasome and lysosome, but mainly by proteasome. Using the cell based ubiquitination assay, we found that both Myc-SmoK13R and Myc-SmoK49R exhibited reduced ubiquitination compared with Myc-Smo by Herc4, but Myc-SmoK49R resulted in a more dramatic reduction in Smo ubiquitination (XREF_FIG), suggesting that Smo is ubiquitinated by Herc4 at multiple Lys residues.